MNXR167712: reaction in the MetaNetX namespace

Reaction: 2 Fe(II)-[cytochrome b5] (MNXM1090125) + docosanoate (MNXM7102) + O2 (MNXM735438) = 2 Fe(III)-[cytochrome b5] (MNXM1090126) + 2-hydroxydocosanoate (MNXM35155) + H2O (WATER)
Not balanced or not checked.
Compounds:
- Fe(II)-[cytochrome b5] (MNXM1090125; rheaG:10438)
- docosanoate (MNXM7102; chebi:23858), C22H43O2, charge -1, SMILES CCCCCCCCCCCCCCCCCCCCCC(=O)[O-]
- O2 (MNXM735438; chebi:15379), O2, charge 0, SMILES O=O
- Fe(III)-[cytochrome b5] (MNXM1090126; rheaG:10439)
- 2-hydroxydocosanoate (MNXM35155; chebi:76722), C22H43O3, charge -1, SMILES CCCCCCCCCCCCCCCCCCCCC(O)C(=O)[O-]
- H2O (WATER; mnx:WATER), H2O, charge 0, SMILES [H]O[H]

The same reaction in each source database:
- Rhea 39819: docosanoate + 2 Fe(II)-[cytochrome b5] + O2 + 2 H(+) = 2-hydroxydocosanoate + 2 Fe(III)-[cytochrome b5] + H2O
